Organism: Burkholderia ambifaria (strain MC40-6)

Member: Lipoprotein signal peptidase, gene lspA (BamMC406_2431), UniProt B1YVA5, EC 3.4.23.36
  Release of signal peptides from bacterial membrane prolipoproteins. Hydrolyzes -Xaa-Yaa-Zaa-|-(S,diacylglyceryl)Cys-, in which Xaa is hydrophobic (preferably Leu), and Yaa (Ala or Ser) and Zaa (Gly or Ala) have small, neutral side chains.
  Location: Cell inner membrane; Multi-pass membrane protein
  Function: This protein specifically catalyzes the removal of signal peptides from prolipoproteins.
  Evidence for the pathway: by sequence model

Pathway: lipoprotein biosynthesis (signal peptide cleavage) (protein modification) in Burkholderia ambifaria (strain MC40-6).
